MNXR180059: TR_met725_c_m

Reaction: L-Glutamyl-tRNA-Glu [side 1] = L-Glutamyl-tRNA-Glu [side 2]
Mass and charge balanced. Transport between compartments.
Compounds:
- L-Glutamyl-tRNA-Glu (MNXM731037; seedM:cpd12227)

The same reaction in each source database:
- ModelSEED rxn31805 (TR_met725_c_m): L-Glutamyl-tRNA-Glu [inside] = L-Glutamyl-tRNA-Glu [outside]
- ModelSEED rxn31806 (TR_met725_c_p): L-Glutamyl-tRNA-Glu [inside] = L-Glutamyl-tRNA-Glu [outside]
